Enzyme: PknD
Species: Mycobacterium tuberculosis
Database: iPTMnet
Note: the organism is that of the substrates

Substrates (phosphorylation sites) (2):
- Rv0516c (anti-anti-sigma factor): T2 (UniProt); PMID 17411339
- Rv1364c (sigma factor regulatory protein): S506 (UniProt); T299 (UniProt); T390 (UniProt); T520 (UniProt); T54 (UniProt); T568 (UniProt); T81 (UniProt); PMID 30642988
